MIBiG BGC0000197: aranciamycin

Organism: Streptomyces echinatus (NCBI taxon 67293)
Biosynthetic class: PKS, Type II; saccharide, hybrid/tailoring (glycosyltransferase ABL09968.1 (evidence: Knock-out construct))
Locus: DQ915964.1. Evidence linking the locus to the compound: Heterologous expression
Annotation: completeness complete, quality questionable.

Compounds
- aranciamycin: C27H28O12, 544.1581 Da; SMILES CO[C@@H]1[C@H](O)[C@@H](O)[C@H](C)O[C@H]1O[C@H]1[C@H](OC)[C@](C)(O)C(=O)C2=CC3=C(C(O)=C12)C(=O)C1=C(C=CC=C1O)C3=O; bioactivity: antibacterial, cytotoxic; database ids npatlas:NPA019110, pubchem:15177995, chembl:CHEMBL1096602

Genes, in cluster order
- ABL09949.1 (276 aa, - strand): SCC75A.25c
- ABL09950.1 (203 aa, - strand): hypothetical protein
- ABL09951.1 (650 aa, + strand): oxidoreductase
- ABL09952.1 (942 aa, - strand): response regulator. predicted role: regulatory
- ABL09953.1 (447 aa, - strand): oxidoreductase. predicted role: biosynthetic, additional; domains p450
- ABL09954.1 (314 aa, - strand): cyclase. predicted role: biosynthetic, additional; domain order Polyketide_cyc2 - Polyketide_cyc2
- ABL09955.1 (261 aa, - strand): ketoreductase. predicted role: biosynthetic, additional; domain order PKS_KR
- ABL09956.1 (151 aa, + strand): aromatase
- ABL09957.1 (88 aa, - strand): acyl carrier protein. predicted role: biosynthetic, additional; domain order ACP
- ABL09958.1 (408 aa, - strand): chain length factor. predicted role: biosynthetic; domain order PKS_KS(Modular-KS)
- ABL09959.1 (423 aa, - strand): ketoacyl synthase. role: scaffold biosynthesis (shown by knock-out); domain order PKS_KS(Iterative-KS)
- ABL09960.1 (257 aa, - strand): cyclase
- ABL09961.1 (202 aa, + strand): regulator. predicted role: regulatory
- ABL09962.1 (406 aa, - strand): signal transduction histidine kinase. predicted role: regulatory
- ABL09963.1 (269 aa, + strand): pathway specific transcription activator. predicted role: regulatory
- ABL09964.1 (218 aa, - strand): unknown
- ABL09965.1 (1011 aa, - strand): helicase
- ABL09966.1 (419 aa, - strand): O-methyltransferase
- ABL09967.1 (507 aa, + strand): transmembrane efflux protein. predicted role: transport
- ABL09968.1 (427 aa, + strand): L-rhamnosyltransferase. role: tailoring (shown by activity assay); domains MGT
- ABL09969.1 (508 aa, - strand): oxidoreductase. predicted role: biosynthetic, additional
- ABL09970.1 (295 aa, + strand): oxidoreductase. predicted role: biosynthetic, additional; domain order PKS_KR
- ABL09971.1 (351 aa, + strand): methyltransferase

References: PMID 17357167, PMID 5433438, PMID 1335359, PMID 5478623, PMID 1322986, PMID 16713002, PMID 18553079